# 2,3-bisphosphoglycerate-dependent phosphoglycerate mutase (gene GPMA, UniProt Q6FZ12, HMDBP13206); also called BPG-dependent PGAM, PGAM, Phosphoglyceromutase, dPGM

Organism: Bartonella quintana str. Toulouse
EC: 5.4.2.11
Specific function: Catalyzes the interconversion of 2-phosphoglycerate and 3-phosphoglycerate.
Domains: PGAM (PF00300)

## Pathways
Biosynthesis of amino acids (map01230); Biosynthesis of secondary metabolites (map01110); Carbon metabolism (map01200); Glycine, serine and threonine metabolism (map00260); glycolysis; Glycolysis / Gluconeogenesis (map00010); Methane metabolism (map00680); Microbial metabolism in diverse environments (map01120)

## Gene Ontology
Biological process: gluconeogenesis; glycolysis
Molecular function: 2,3-bisphosphoglycerate-dependent phosphoglycerate mutase activity

## References
PMID 15210978